brexpiprazole
Homo sapiens, Comparative Toxicogenomics Database, MeSH C000591922

Brexpiprazole results in decreased expression of protein:
- ACACA, ACLY, CCND1, FASN, MKI67, PCNA, SCD, SREBF1 (PMID 37347510)

Brexpiprazole results in decreased expression of mRNA:
- ACACA, ACLY, FASN, SCD, SREBF1 (PMID 37347510)

Effects on cell and tissue processes:
- brexpiprazole results in decreased cell growth, in HCT116 Cells (PMID 37347510)
- brexpiprazole results in decreased cell population proliferation, in HCT116 Cells (PMID 37347510)
- brexpiprazole results in decreased cell population proliferation, in Colon, Cell Line, Tumor (PMID 37347510)
- brexpiprazole affects cellular metabolic process, in Colon, Epithelial Cells, Cell Line (PMID 37347510)
- brexpiprazole results in decreased cellular metabolic process, in HCT116 Cells (PMID 37347510)
- brexpiprazole results in decreased cellular metabolic process, in Colon, Cell Line, Tumor (PMID 37347510)
- brexpiprazole results in decreased cholesterol biosynthetic process, in Fibroblasts, Cells, Cultured (PMID 29698737)
- [brexpiprazole results in decreased cholesterol biosynthetic process] which results in decreased abundance of Cholesterol, in Fibroblasts, Cells, Cultured (PMID 29698737)
- [brexpiprazole results in decreased cholesterol biosynthetic process] which results in increased abundance of 7-dehydrocholesterol, in Fibroblasts, Cells, Cultured (PMID 29698737)
- brexpiprazole affects cholesterol metabolic process, in HCT116 Cells (PMID 37347510)
- brexpiprazole affects cholesterol metabolic process, in Colon, Cell Line, Tumor (PMID 37347510)
- [brexpiprazole affects cholesterol metabolic process] which results in decreased abundance of Cholesterol, in HCT116 Cells (PMID 37347510)
- [brexpiprazole affects cholesterol metabolic process] which results in decreased abundance of Cholesterol, in Colon, Cell Line, Tumor (PMID 37347510)
- brexpiprazole results in decreased DNA biosynthetic process, in HCT116 Cells (PMID 37347510)
- brexpiprazole results in decreased DNA biosynthetic process, in Colon, Cell Line, Tumor (PMID 37347510)
- [brexpiprazole affects mitotic cell cycle process] which results in increased G0 to G1 transition, in HCT116 Cells (PMID 37347510)
- [brexpiprazole affects mitotic cell cycle process] which results in increased G0 to G1 transition, in Colon, Cell Line, Tumor (PMID 37347510)
- brexpiprazole results in decreased lipid biosynthetic process, in HCT116 Cells (PMID 37347510)
- brexpiprazole results in decreased lipid biosynthetic process, in Colon, Cell Line, Tumor (PMID 37347510)
- brexpiprazole results in decreased lipid droplet formation, in Colon, Cell Line, Tumor (PMID 37347510)
- brexpiprazole results in decreased lipid droplet formation, in HCT116 Cells (PMID 37347510)
- brexpiprazole affects mitotic cell cycle process, in HCT116 Cells (PMID 37347510)
- brexpiprazole affects mitotic cell cycle process, in Colon, Cell Line, Tumor (PMID 37347510)
- brexpiprazole affects triglyceride metabolic process, in HCT116 Cells (PMID 37347510)
- brexpiprazole affects triglyceride metabolic process, in Colon, Cell Line, Tumor (PMID 37347510)
- [brexpiprazole affects triglyceride metabolic process] which results in decreased abundance of Triglycerides, in HCT116 Cells (PMID 37347510)
- [brexpiprazole affects triglyceride metabolic process] which results in decreased abundance of Triglycerides, in Colon, Cell Line, Tumor (PMID 37347510)
